A biochemical reaction

[Equation]
Methylamine + Co(I) corrinoid protein <=> Ammonia + Methyl-Co(III) corrinoid protein

[Compounds]
  Ammonia (C00014, NH3)
  Methylamine (C00218, CH5N)
  Methyl-Co(III) corrinoid protein (C06020, C20H3CoN4R21)
  Co(I) corrinoid protein (C06021, C19CoN4R21)

[Substrate-product pairs]
  Methyl-Co(III) corrinoid protein / Co(I) corrinoid protein (RC01144)

The reaction described above: methylamine:[Co(I) corrinoid protein] Co-methyltransferase
KEGG reaction R10014

[Enzymes]
  methylamine---corrinoid protein Co-methyltransferase (EC 2.1.1.248)

[Orthologs]
  methylamine---corrinoid protein Co-methyltransferase (mtmB, K16176)

[Comment]
  subsequently R10000
  specific for monomethylamine corrinoid protein

[Cross-references]
  RHEA: 26062
